Pathway figure: Structural Classes and Mechanisms of BsAbs
Paper: Bispecific Antibodies in Glioblastoma: Mechanistic Advances, Delivery Innovations, and Translational Challenges in Overcoming Immune Escape. He-Lu Wang, et al. Int J Med Sci. 2025;22(16). PMC12595328, F2
Candidate Homo sapiens genes, from OCR of the figure and alias matching: EGFR, MET, PDCD1, RPL17, CTLA4

Caption: Structural Classes and Mechanisms of BsAbs. This figure summarizes BsAbs' key structural types and three bridging-based mechanisms. As single molecules binding two distinct epitopes, BsAbs comprise Fc-less non-IgG-like formats and full-length IgG-like structures. Their antitumor effects include immune cell redirection, dual checkpoint blockade (e.g., PD-1/CTLA-4), and co-blockade of signaling pathways (e.g., EGFR/c-MET)
